MTR
Type: protein
Organism: Homo sapiens
Identifier: Q99707
Protein name: Methionine synthase

Targets:
MTR up-regulates the quantity of methionine (small molecule) by chemical modification. PMID 10520212
MTR down-regulates the quantity of (6S)-5-methyltetrahydrofolate(2-) (small molecule) by chemical modification. PMID 10520212
MTR down-regulates the quantity of homocysteine (small molecule) by chemical modification. PMID 10520212